Cancer Stem Cells
Cancer Stem Cells. Zuoren Yu, et al. Int J Biochem Cell Biol. ;44(12):2144-2151. PMC3496019, F1

Signaling pathways in regulation of gene expression, cell proliferation and differentiation. (A) Hedgehog signaling pathway; (B) Notch signaling pathway; (C) Wnt/β-catenin signaling pathway; (D) Signaling networks with PTEN involved; (E) Hippo signaling pathway.

Possible Homo sapiens genes, matched automatically to the figure's text: IHH, DHH, SHH, BOC, PTCH1, SMO, SUFU, KIF3A, GLI2, GLI3, GLI1, MYC
